Reaction: Glutathionylspermidine + Enzyme-Glutathione complex <-> Enzyme-Glutathione-Glutathionylspermidine complex (SABIO-RK)

Trypanosoma brucei: trypanothione synthase (EC 6.3.1.9), tryS (Q8IEX1). Source: Dissecting the catalytic mechanism of Trypanosoma brucei trypanothione synthetase by kinetic analysis and computational modeling (PMID 23814051).
  - Glutathionylspermidine + Enzyme-Glutathione complex => Enzyme-Glutathione-Glutathionylspermidine complex